A KEGG ortholog group

## Reactions catalysed
- OA-6129 C + H2O <=> Deacetylepithienamycin F + Pantothenate (R10752)
- C23073 + H2O <=> 8-Dehydroxythienamycin + Pantothenate (R13547)

## Pathways
- Carbapenem biosynthesis (map00332)
- Biosynthesis of secondary metabolites (map01110)

The ortholog described above: putative pantetheine hydrolase
KEGG ortholog K18572
Symbol: cmmT, thnT
EC: 3.5.1.-

## References
- Freeman MF et al. Four enzymes define the incorporation of coenzyme A in thienamycin biosynthesis. Proc Natl Acad Sci U S A 105:11128-33 (2008) doi:10.1073/pnas.0804500105
- Li R et al. Identification and characterization of the carbapenem MM 4550 and its gene cluster in Streptomyces argenteolus ATCC 11009. Chembiochem 15:320-31 (2014) doi:10.1002/cbic.201300319
